# dihydroceramide,ferrocytochrome-b5:oxygen oxidoreductase (fatty acyl 2-hydroxylating)
KEGG reaction R11003

Equation:
Dihydroceramide + 2 Ferrocytochrome b5 + Oxygen + 2 H+ <=> (2'R)-2'-Hydroxydihydroceramide + 2 Ferricytochrome b5 + H2O

Compounds:
  H2O (C00001, H2O)
  Oxygen (C00007, O2)
  H+ (C00080, H)
  Ferricytochrome b5 (C00996)
  Ferrocytochrome b5 (C00999)
  Dihydroceramide (C12126, C19H38NO3R)
  (2'R)-2'-Hydroxydihydroceramide (C21021, C20H40NO4R)

Enzymes:
  dihydroceramide fatty acyl 2-hydroxylase (EC 1.14.18.7)

Cross-references:
  RHEA: 46515
